SVIL: innate immunity interactions
Curated in InnateDB. Organism: Homo sapiens.

Complex of 3 interactors (physical association). two hybrid, PMID 21070852